Il3ra+Csf2rb
Organism: Mus musculus

Ligands in cell-cell communication lists:
1. Il3 (Interleukin-3): listed by CellChatDB v2; IL4 signalling; secreted signaling; KEGG: mmu04060